Organism: Bos taurus (Bovine)

Sub-pathway: (R)-noradrenaline from dopamine
Step 1 of 1: Dopamine beta-hydroxylase, gene DBH, UniProt P15101, EC 1.14.17.1
  dopamine + 2 L-ascorbate + O2 => (R)-noradrenaline + 2 monodehydro-L-ascorbate radical + H2O [RHEA:19117] PMID:2620060, PMID:4525162
  Cofactors: Cu(2+)
  Location: [Soluble dopamine beta-hydroxylase]: Cytoplasmic vesicle, secretory vesicle lumen. Cytoplasmic vesicle, secretory vesicle, chromaffin granule lumen. Cytoplasmic vesicle, secretory vesicle membrane; Single-pass type II membrane protein. Cytoplasmic vesicle, secretory vesicle, chromaffin granule membrane; Single-pass type II membrane protein
  Function: Catalyzes the hydroxylation of dopamine to noradrenaline (also known as norepinephrine), and is thus vital for regulation of these neurotransmitters.
  Evidence for the pathway: experimental (PMID:2620060)

Pathway: (R)-noradrenaline biosynthesis (catecholamine biosynthesis) in Bos taurus (Bovine).
